Pathway: AMP biosynthesis via salvage pathway
Organism: Neisseria meningitidis serogroup B (strain ATCC BAA-335 / MC58)

Class: Purine metabolism

Sub-pathway: AMP from ADP
Step 1 of 1: Adenylate kinase, gene adk (NMB0823), UniProt P0A0U7, EC 2.7.4.3
  AMP + ATP = 2 ADP [RHEA:12973]
  Location: Cytoplasm
  Evidence for the pathway: by sequence model

Sub-pathway: AMP from adenine
Step 1 of 1: Adenine phosphoribosyltransferase, gene apt (NMB1662), UniProt Q9JYB4, EC 2.4.2.7
  AMP + diphosphate = 5-phospho-alpha-D-ribose 1-diphosphate + adenine [RHEA:16609]
  Location: Cytoplasm
  Evidence for the pathway: by sequence model
